PHB metabolism in C
Metabolic Engineering Strategies for Enhanced Polyhydroxyalkanoate (PHA) Production in Cupriavidus necator. Wim Hectors, et al. Polymers (Basel). 2025 Aug;17(15). PMC12349661, F2

PHB metabolism in C. necator. Carbon is converted to pyruvate and acetyl-CoA. In nutrient-limiting conditions, acetyl-CoA is funneled to PHB formation instead of the TCA cycle. 3-hydroxybutyrate monomers are incorporated into the nascent polymer chain. The granule is surrounded by a proteinaceous layer formed by enzymes participating in PHB granule homeostasis. PHA synthase enzymes enable the polymer chain to grow, while PhaP molecules stabilize the granule, which can be expressed due to PhaR binding upstream of phaP1. PhaR dissociates as the granule surface saturates, its cytosolic concentration increasing and binding upstream of its own gene, autoregulating itself. Black arrows in the metabolic pathways indicate native enzymatic reactions. Dashed arrows indicate more than one reaction

Automatic matches of the figure's words to Homo sapiens gene names (unchecked): IDH1, IDH2, DECR1, PHB1, ATP8A2, WDTC1, ANP32A
